Reaction: 1-Acyl-sn-glycero-3-phosphoglycerol + Acyl-CoA = Phosphatidylglycerol + CoA
Not balanced or not checked.
Compounds:
- 1-Acyl-sn-glycero-3-phosphoglycerol (MNXM1107172; keggC:C18126), C7H14O9P*, charge 0, SMILES [*]C(=O)OCC(O)COP(=O)(O)OCC(O)CO
- Acyl-CoA (MNXM729259; keggC:C00040), C22H35N7O17P3S*, charge 0, SMILES [*]C(=O)SCCNC(=O)CCNC(=O)[C@H](O)C(C)(C)COP(=O)(O)OP(=O)(O)OC[C@H]1O[C@@H](N2C=NC3=C2N=CN=C3N)[C@H](O)[C@@H]1OP(=O)(O)O
- Phosphatidylglycerol (MNXM1107660; keggC:C00344), C8H13O10P*2, charge 0, SMILES [*]C(=O)OC[C@H](COP(=O)(O)OC[C@@H](O)CO)OC([*])=O
- CoA (MNXM727276; chebi:57287), C21H32N7O16P3S, charge -4, SMILES CC(C)(COP(=O)([O-])OP(=O)([O-])OC[C@H]1O[C@@H](N2C=NC3=C2N=CN=C3N)[C@H](O)[C@@H]1OP(=O)([O-])[O-])[C@@H](O)C(=O)NCCC(=O)NCCS

The same reaction in each source database:
- KEGG: Acyl-CoA + 1-Acyl-sn-glycero-3-phosphoglycerol <=> CoA + Phosphatidylglycerol

Names: acyl-CoA:1-acyl-sn-glycero-3-phosphoglycerol O-acyltransferase
EC numbers: 2.3.1.-
Source identifiers: KEGG R09036
MetaNetX MNXR112488
